MNXR131238: carboxypeptidase M

Reaction: Leu-enkephalin-Arg + H(+) + H2O = Leu-enkephalin + L-arginine
Mass and charge balanced.
Compounds:
- Leu-enkephalin-Arg (MNXM164884; sabiorkM:27351), C34H49N9O8, charge 0, SMILES CC(C)C[C@H](N=C(O)[C@H](CC1=CC=CC=C1)N=C(O)CN=C(O)CN=C(O)[C@@H](N)CC1=CC=C(O)C=C1)C(O)=N[C@@H](CCCNC(=N)N)C(=O)O
- H(+) (MNXM1; mnx:PROTON), H, charge 1, SMILES [H+]
- H2O (WATER; mnx:WATER), H2O, charge 0, SMILES [H]O[H]
- Leu-enkephalin (MNXM729826; chebi:190689), C28H37N5O7, charge 0, SMILES CC(C)C[C@H](NC(=O)[C@H](CC1=CC=CC=C1)NC(=O)CNC(=O)CNC(=O)[C@@H]([NH3+])CC1=CC=C(O)C=C1)C(=O)[O-]
- L-arginine (MNXM739527; chebi:32682), C6H15N4O2, charge 1, SMILES NC(=[NH2+])NCCC[C@H]([NH3+])C(=O)[O-]
EC numbers: 3.4.17.12 (carboxypeptidase M)

The same reaction in each source database:
- SABIO-RK 12334: H2O + Leu-enkephalin-Arg = L-Arginine + Leu-enkephalin
